MNXR183934: reaction in the MetaNetX namespace

Reaction: a reduced two electron carrier (MNXM36) + 1'-hydroxytorulene (MNXM5398) + O2 (MNXM735438) = hydroxydeoxyflexixanthin (MNXM818739) + Acceptor (MNXM8975) + H2O (WATER)
Not balanced or not checked.

The same reaction in each source database:
- MetaCyc RXN-19180: myxocoxanthin + dioxygen + a reduced two electron carrier => hydroxydeoxyflexixanthin + H2O + an oxidized electron carrier
- ModelSEED rxn41247: O2 + Myxocoxanthin + Donor-H2 = H2O + Acceptor + hydroxydeoxyflexixanthin
